ACOX1 (Peroxisomal acyl-coenzyme A oxidase 1, Q15067, 2), Homo sapiens

Lipid metabolism enzyme curated in SwissLipids (SLP:000000537). Curated reactions: 6.

1. hexadecanoyl-CoA + O2 => H2O2 + (2E)-hexadecenoyl-CoA (RHEA:40168)
2. O2 + dodecanoyl-CoA => (2E)-dodecenoyl-CoA + H2O2 (RHEA:40172)
3. O2 + octanoyl-CoA => (2E)-octenoyl-CoA + H2O2 (RHEA:40176)
4. decanoyl-CoA + O2 => (2E)-decenoyl-CoA + H2O2 (RHEA:40180)
5. O2 + tetradecanoyl-CoA => H2O2 + (2E)-tetradecenoyl-CoA (RHEA:40184)
6. O2 + hexadecanedioyl-CoA => (2E)-hexadecenedioyl-CoA + H2O2 (RHEA:40276)